Pathway: menaquinone biosynthesis
Organism: Rhodococcus erythropolis (strain PR4 / NBRC 100887)

Class: Quinol/quinone metabolism

Member: 2-succinyl-5-enolpyruvyl-6-hydroxy-3-cyclohexene-1-carboxylate synthase, gene menD (RER_17040), UniProt C0ZV17, EC 2.2.1.9
  isochorismate + 2-oxoglutarate + H(+) = 5-enolpyruvoyl-6-hydroxy-2-succinyl-cyclohex-3-ene-1-carboxylate + CO2 [RHEA:25593]
  Cofactors: Mg(2+), Mn(2+), thiamine diphosphate
  Function: Catalyzes the thiamine diphosphate-dependent decarboxylation of 2-oxoglutarate and the subsequent addition of the resulting succinic semialdehyde-thiamine pyrophosphate anion to isochorismate to yield 2-succinyl-5-enolpyruvyl-6-hydroxy-3-cyclohexene-1-carboxylate (SEPHCHC).
  Evidence for the pathway: by sequence model
